HSPB6
Type: protein
Organism: Homo sapiens
Identifier: O14558
Protein name: Heat shock protein beta-6

Curated causal relations that act on it:
1. PRKACA (cAMP-dependent protein kinase catalytic subunit alpha) down-regulates HSPB6 by phosphorylation at Ser16 (PSWLRRAsAPLPGLS).
  Evidence (PMID 10196226; Homo sapiens): Hosphorylation of hsp20 at ser16 is not only associated with cyclic nucleotide-dependent vasorelaxation but also inhibits agonist-induced contractile responses.